# Temocapril (INN)
KEGG drug D08566

Properties
Formula: C23H28N2O5S2
Exact mass: 476.1440
Mol weight: 476.61

Efficacy
Antihypertensive, Angiotensin-converting enzyme inhibitor

Targets
ACE (CD143)

Pathways of the targets
Renin-angiotensin system (hsa04614)

Interactions
Drug interaction

Class
Cardiovascular agent
DG01925  Renin-angiotensin system inhibitor
DG01501  Angiotensin-converting enzyme inhibitor
DG03231  Antihypertensive
DG01501  Angiotensin-converting enzyme inhibitor

Classification
Anatomical Therapeutic Chemical (ATC) classification > C CARDIOVASCULAR SYSTEM > C09 AGENTS ACTING ON THE RENIN-ANGIOTENSIN SYSTEM > C09A ACE INHIBITORS, PLAIN > C09AA ACE inhibitors, plain > C09AA14 Temocapril
Drug groups > Cardiovascular agent > DG01925  Renin-angiotensin system inhibitor > DG01501  Angiotensin-converting enzyme inhibitor > DG00345  Temocapril
Drug groups > Cardiovascular agent > DG03231  Antihypertensive > DG01501  Angiotensin-converting enzyme inhibitor > DG00345  Temocapril
Target-based classification of drugs > Peptidases and inhibitors > Metallo peptidases > Family M2 > ACE (CD143)
Prodrugs [br08324.html]

Comment
Active form of prodrug: Temocaprilat
ATC code: C09AA14
Chemical structure group: DG00345
Product (DG00345): D01119<JP>

Cross-references
CAS: 111902-57-9
PubChem: 96025250
LigandBox: D08566
NIKKAJI: J245.716D
